# Heparin-binding growth factor 2 (gene FGF2, UniProt P09038, HMDBP02107, locus 4q26); also called BFGF, Basic fibroblast growth factor, HBGF-2

Organism: Homo sapiens
Type: enzyme
General function: Involved in growth factor activity
Specific function: The heparin-binding growth factors are angiogenic agents in vivo and are potent mitogens for a variety of cell types in vitro. There are differences in the tissue distribution and concentration of these 2 growth factors
Domains: FGF (PF00167)

## Associated metabolites
Heparin; Sucralfate (PMID 1957124, 8578218, 8578198, 1970337, 7948825); Pentosan Polysulfate (PMID 10667230, 12375053, 7692072, 8738610, 17071728); Sirolimus (PMID 12742462)

## Gene Ontology
Function: growth factor activity; binding; protein binding; receptor binding

## References
PMID 15815621, PMID 19054851, PMID 11390973, PMID 3472745, PMID 3780670, PMID 2538817, PMID 1785797, PMID 2435575, PMID 1721615, PMID 8564983, PMID 3579930, PMID 2435284, PMID 3964259, PMID 3732516, PMID 1417798, PMID 1885605, PMID 10358027, PMID 11509569, PMID 16257968, PMID 1769963, PMID 1707542, PMID 1849658, PMID 1702556, PMID 7691311, PMID 8885834